Caption: Folate-mediated one-carbon metabolism. Folate-activated one-carbons are utilized in the synthesis of purines, thymidylate (dTMP), and the methylation of homocysteine to methionine. Methionine can be converted to a methyl donor through its adenosylation to AdoMet. Mitochondria-derived formate traverses to the cytoplasm where it is incorporated into the folate-activated one-carbon pool. Nuclear folate metabolism occurs through the small ubiquitin-related modifier-dependent import of the de novo thymidylate synthase pathway from the cytoplasm to the nucleus (, ). SHMT isozymes are present in each of these three compartments and function to generate single carbons from the hydroxymethyl group of serine in the form of 5,10-methylene-THF. The one-carbon unit is labeled in boldface.
Paper: Cytoplasmic Serine Hydroxymethyltransferase Regulates the Metabolic  Partitioning of Methylenetetrahydrofolate but Is Not Essential in  Mice. Amanda J. MacFarlane, et al. J Biol Chem. 2008 Sep 19;283(38):25846-25853. PMC2533799, FIGURE 1
Pathway figure: Folate-mediated one-carbon metabolism
